SH2D1A: pathway-derived functional interactions
Reactome functional interaction network. Organism: Homo sapiens.

SH2D1A is functionally linked, without direction, to [same complex, shared input] SLAMF6.